ZFPL1: pathway-derived functional interactions
Reactome functional interaction network. Organism: Homo sapiens.

- ZFPL1 is acted on by [expression control] E2F4, ELF1.